1-22:0-2-18:2-phosphatidylserine (cpd25242) in ModelSEED biochemistry

formula C46H85NO10P, charge -1, mass 843.0; SMILES CCCCC/C=C\C/C=C\CCCCCCCC(=O)O[C@H](COC(=O)CCCCCCCCCCCCCCCCCCCCC)COP(=O)([O-])OC[C@H]([NH3+])C(=O)[O-]; InChIKey SQHCYMMQODRUKO-RLOSBBMUSA-M

Synonyms: 1-docosanoyl-2-(9Z,12Z-octadecadienoyl)-sn-glycero-3-phosphoserine; 22:0-18:2-PS; phosphatidyl-L-serine (1-22:0-2-18:2)

MetaCyc CPD-8405

Formed in:
- H2O [inside] + ATP [inside] + 1-22:0-2-18:2-phosphatidylserine [inside] => ADP [inside] + Phosphate [inside] + H+ [inside] + 1-22:0-2-18:2-phosphatidylserine [outside] (rxn18333, EC 3.6.3.1)
- L-Serine + 1-22:0-2-18:2-phosphatidylethanolamine <=> Aminoethanol + 1-22:0-2-18:2-phosphatidylserine (rxn37853)